MNXR186523: reaction in the MetaNetX namespace

Reaction: an isoflavone (MNXM727226) + Reduced flavin (MNXM728242) + O2 (MNXM735438) = Flavin (MNXM729101) + a 2'-hydroxyisoflavone (MNXM734517) + H2O (WATER)
Not balanced or not checked.
Compounds:
- an isoflavone (MNXM727226; chebi:38757), C15O2*10, charge 0, SMILES [*]C1=C(C2=C([*])C([*])=C([*])C([*])=C2[*])C(=O)C2=C([*])C([*])=C([*])C([*])=C2O1
- Reduced flavin (MNXM728242; seedM:cpd21035), C12H11N4O2*, charge 0, SMILES [*]N1C2=CC(C)=C(C)C=C2NC2C(=O)NC(=O)N=C21
- O2 (MNXM735438; chebi:15379), O2, charge 0, SMILES O=O
- Flavin (MNXM729101; seedM:cpd11630), C12H9N4O2*, charge 0, SMILES [*]N1C2=CC(C)=C(C)C=C2N=C2C(=O)NC(=O)N=C21
- a 2'-hydroxyisoflavone (MNXM734517; chebi:28206), C15HO3*9, charge 0, SMILES [*]C1=C(C2=C(O)C([*])=C([*])C([*])=C2[*])C(=O)C2=C([*])C([*])=C([*])C([*])=C2O1
- H2O (WATER; mnx:WATER), H2O, charge 0, SMILES [H]O[H]

The same reaction in each source database:
- ModelSEED rxn45822: O2 + H+ + Reduced flavin + Isoflavones = H2O + Flavin + 2-Hydroxyisoflavones
